Reaction: (9S,10R)-epoxy-octadecanoate (MNXM1369149) + H(+) (MNXM1) + O2 (MNXM735438) + NADPH (MNXM738702) = 18-hydroxy-9,10-epoxy-octadecanoate (MNXM5585) + NADP(+) (MNXM5) + H2O (WATER)
Mass and charge balanced.
Compounds:
- (9S,10R)-epoxy-octadecanoate (MNXM1369149; chebi:137461), C18H33O3, charge -1, SMILES CCCCCCCC[C@H]1O[C@H]1CCCCCCCC(=O)[O-]
- H(+) (MNXM1; mnx:PROTON), H, charge 1, SMILES [H+]
- O2 (MNXM735438; chebi:15379), O2, charge 0, SMILES O=O
- NADPH (MNXM738702; chebi:57783), C21H26N7O17P3, charge -4, SMILES NC(=O)C1=CN([C@@H]2O[C@H](COP(=O)([O-])OP(=O)([O-])OC[C@H]3O[C@@H](N4C=NC5=C4N=CN=C5N)[C@H](OP(=O)([O-])[O-])[C@@H]3O)[C@@H](O)[C@H]2O)C=CC1
- 18-hydroxy-9,10-epoxy-octadecanoate (MNXM5585; chebi:137457), C18H33O4, charge -1, SMILES O=C([O-])CCCCCCCC1OC1CCCCCCCCO
- NADP(+) (MNXM5; chebi:58349), C21H25N7O17P3, charge -3, SMILES NC(=O)C1=CC=C[N+]([C@@H]2O[C@H](COP(=O)([O-])OP(=O)([O-])OC[C@H]3O[C@@H](N4C=NC5=C4N=CN=C5N)[C@H](OP(=O)([O-])[O-])[C@@H]3O)[C@@H](O)[C@H]2O)=C1
- H2O (WATER; mnx:WATER), H2O, charge 0, SMILES [H]O[H]

The same reaction in each source database:
- KEGG: 9,10-Epoxystearate + NADPH + Oxygen + H+ <=> 9,10-Epoxy-18-hydroxystearate + NADP+ + H2O
- ModelSEED: NADPH + O2 + H+ + cis-9,10-Epoxystearic acid = H2O + NADP + 9,10-Epoxy-18-hydroxystearate

Names: cis-9,10-epoxystearate,NADPH:oxygen oxidoreductase (18-hydroxylating); R09453; RXN-9805.v
EC numbers: 1.14.-.-; 1.14.13.-
Source identifiers: KEGG R09453, ModelSEED rxn16291, ModelSEED rxn25851
MetaNetX MNXR150537
